Pathway figure: Current insight on the mechanisms of programmed cell death in sepsis-induced myocardial dysfunction
Paper: Current insight on the mechanisms of programmed cell death in sepsis-induced myocardial dysfunction. An-Bu Liu, et al. Front Cell Dev Biol. 2023;11:1309719. PMC10754983, F7
Candidate Homo sapiens genes, from OCR of the figure and alias matching: PTEN, MTOR, ULK1

Caption: Main Signaling pathways of Autophagy. AMPK pathway can activate autophagy. PI3K/AKT/mTOR pathway can inhibit autophagy.
